LytT - Bacillales
Bacillales, RegPrecise 3

Biological process: Penicillin resistance
Regulator family: LytTR
Regulator type: Transcription factor
Genomes: Bacillus subtilis subsp. subtilis str. 168 (2 genes); Bacillus cereus ATCC 14579 (2 genes); Bacillus licheniformis DSM 13 (2 genes); Bacillus pumilus SAFR-032 (2 genes); Bacillus amyloliquefaciens FZB42 (2 genes)
Most common sites: TTTTTGCATTTC-(9)-ATTCTGCAACTC, ATTCTGCAACTC-(9)-ATACGGCATGTT, CTTTTGTATTTC-(9)-TATTTGTAACTG, GATTTGCATTTC-(9)-TTTCTGCAATTG, TTTCTGCAATTG-(9)-ATCCGGCAAGTT, TATTTGTATTTC-(9)-TTTCTGCATTTC

Regulated gene orthologs, most conserved first:
- lrgA (Antiholin-like protein LrgA): 5 of 5 genomes (BSU28910, BC5439, BLi03037, BPUM_2534, RBAM_025950)
- lrgB (LrgA-associated membrane protein LrgB): 5 of 5 genomes (BSU28900, BC5438, BLi03036, BPUM_2533, RBAM_025940)
